Organism: Ehrlichia chaffeensis (strain ATCC CRL-10679 / Arkansas)

Sub-pathway: biotin from 7,8-diaminononanoate
Step 2 of 2: Biotin synthase, gene bioB (ECH_0352), UniProt Q2GHB1, EC 2.8.1.6
  (4R,5S)-dethiobiotin + (sulfur carrier)-SH + 2 reduced [2Fe-2S]-[ferredoxin] + 2 S-adenosyl-L-methionine = (sulfur carrier)-H + biotin + 2 5'-deoxyadenosine + 2 L-methionine + 2 oxidized [2Fe-2S]-[ferredoxin] [RHEA:22060]
  Cofactors: [4Fe-4S] cluster, [2Fe-2S] cluster
  Function: Catalyzes the conversion of dethiobiotin (DTB) to biotin by the insertion of a sulfur atom into dethiobiotin via a radical-based mechanism.
  Evidence for the pathway: by sequence model

Pathway: biotin biosynthesis (cofactor biosynthesis) in Ehrlichia chaffeensis (strain ATCC CRL-10679 / Arkansas).
